MNXR119866: reaction in the MetaNetX namespace

Reaction: (9Z,12Z)-18-hydroxyoctadecadienoyl-CoA + tri-acyl estolide = tetra-acyl estolide + CoA
Mass and charge balanced.
Compounds:
- (9Z,12Z)-18-hydroxyoctadecadienoyl-CoA (MNXM146247; chebi:84904), C39H62N7O18P3S, charge -4, SMILES CC(C)(COP(=O)([O-])OP(=O)([O-])OC[C@H]1O[C@@H](N2C=NC3=C2N=CN=C3N)[C@H](O)[C@@H]1OP(=O)([O-])[O-])[C@@H](O)C(=O)NCCC(=O)NCCSC(=O)CCCCCCC/C=C\C/C=C\CCCCCO
- tri-acyl estolide (MNXM148520; metacycM:CPD-17374), C57H102O9, charge 0, SMILES O=C(CCCCCCC/C=C\CCCCCCCCO)OCCCCCCCC/C=C\CCCCCCCC(=O)OC[C@H](CO)OC(=O)CCCCCCC/C=C\C/C=C\CCCCCO
- tetra-acyl estolide (MNXM17578; metacycM:CPD-12262), C75H132O11, charge 0, SMILES O=C(CCCCCCC/C=C\C/C=C\CCCCCO)OCCCCC/C=C\C/C=C\CCCCCCCC(=O)O[C@@H](CO)COC(=O)CCCCCCC/C=C\CCCCCCCCOC(=O)CCCCCCC/C=C\CCCCCCCCO
- CoA (MNXM727276; chebi:57287), C21H32N7O16P3S, charge -4, SMILES CC(C)(COP(=O)([O-])OP(=O)([O-])OC[C@H]1O[C@@H](N2C=NC3=C2N=CN=C3N)[C@H](O)[C@@H]1OP(=O)([O-])[O-])[C@@H](O)C(=O)NCCC(=O)NCCS

The same reaction in each source database:
- MetaCyc RXN-16120: 18-hydroxylinoleoyl-CoA + tri-acyl estolide => tetra-acyl estolide + coenzyme A
- ModelSEED rxn41407: 18-hydroxylinoleoyl-CoA + tri-acyl estolide = CoA + estolide
